E2F3 (E2F transcription factor 3)
Homo sapiens, TRRUST v2

Content: regulatory links found by sentence-based text mining and checked by hand

Activated targets (2):
- AURKA (aurora kinase A): PMID 18776222
- CDKN1A (cyclin dependent kinase inhibitor 1A): PMID 10030670

Repressed targets (1):
- ERICD (E2F1-regulated inhibitor of cell death): PMID 24168400

Targets, direction not stated (10):
- CCNA2 (cyclin A2): PMID 16909110
- CCNB1 (cyclin B1): PMID 17098936
- CDC6 (cell division cycle 6): PMID 18541154
- CDK1 (cyclin dependent kinase 1): PMID 16909110
- CUX1 (cut like homeobox 1): PMID 18347061
- MAP3K5 (mitogen-activated protein kinase kinase kinase 5): PMID 16512785
- MAPK8 (mitogen-activated protein kinase 8): PMID 20800677
- PLK1 (polo like kinase 1): PMID 16909110
- TFE3 (transcription factor binding to IGHM enhancer 3): PMID 12748276
- VEGFA (vascular endothelial growth factor A): PMID 21372519
